Ortholog: ferredoxin
KEGG ortholog K24530
Symbol: mycCII

Reactions catalysed
* Mycinamicin VIII + NADPH + Oxygen + H+ <=> Mycinamicin VII + NADP+ + H2O (R10875)

Pathways
* Biosynthesis of 12-, 14- and 16-membered macrolides (map00522)
* Metabolic pathways (map01100)
* Biosynthesis of secondary metabolites (map01110)

Modules
* Mycinamicin biosynthesis, malonyl-CoA + methylmalonyl-CoA => protomycinolide IV => mycinamicin II (M00934)

Functional classification
* KEGG Orthology (KO) > Brite Hierarchies > Protein families: metabolism > Polyketide biosynthesis proteins
* Polyketide biosynthesis proteins > Nonribosomal peptide tailoring proteins > Others

Cross-references
* COG: COG1141

References
* Anzai Y et al. Organization of the biosynthetic gene cluster for the polyketide macrolide mycinamicin in Micromonospora griseorubida. FEMS Microbiol Lett 218:135-41 (2003) doi:10.1111/j.1574-6968.2003.tb11509.x
